Reaction: UDPglucose + Sinapoyl aldehyde <-> UDP + Sinapyl aldehyde-4-O-beta-D-glucopyranoside (SABIO-RK)
MetaNetX Reaction: MNXR152575
MetaCyc Reaction: RXN-92

Arabidopsis thaliana: coniferyl-alcohol glucosyltransferase (EC 2.4.1.111).
  - UDPglucose + Sinapoyl aldehyde => UDP + Sinapyl aldehyde-4-O-beta-D-glucopyranoside; recombinant; pH 7, 30 °C; concentration(UDPglucose) 0.005 M, kcat 1.43 s^-1, concentration(Sinapoyl aldehyde) 0 to 0.0005 M, kcat/Km(Sinapoyl aldehyde) 3110 M^-1 s^-1, concentration(unknown compound) 0.001 mg/ml, Km(Sinapoyl aldehyde) 0.00046 M
  - UDPglucose + Sinapoyl aldehyde => UDP + Sinapyl aldehyde-4-O-beta-D-glucopyranoside; recombinant; pH 7, 30 °C; kcat 1.08 s^-1, concentration(unknown compound) 0.001 mg/ml, Km(Sinapoyl aldehyde) 2e-05 M, concentration(UDPglucose) 0.005 M, kcat/Km(Sinapoyl aldehyde) 5.25e+04 M^-1 s^-1, concentration(Sinapoyl aldehyde) 0 to 0.0005 M